Organism: Gloeothece citriformis (strain PCC 7424) (Cyanothece sp. (strain PCC 7424))

Sub-pathway: AMP from adenine
Step 1 of 1: Adenine phosphoribosyltransferase, gene apt (PCC7424_2613), UniProt B7KKQ8, EC 2.4.2.7
  AMP + diphosphate = 5-phospho-alpha-D-ribose 1-diphosphate + adenine [RHEA:16609]
  Location: Cytoplasm
  Function: Catalyzes a salvage reaction resulting in the formation of AMP, that is energically less costly than de novo synthesis.
  Evidence for the pathway: by sequence model

Pathway: AMP biosynthesis via salvage pathway (purine metabolism) in Gloeothece citriformis (strain PCC 7424) (Cyanothece sp. (strain PCC 7424)).
